A compound

## Properties
- Formula: C10H8O2
- Exact mass: 160.0524
- Mol weight: 160.17

## Reactions
- cis-1,2-Dihydronaphthalene-1,2-diol + NAD+ <=> this compound + NADH + H+ (R04115, EC 1.3.1.29)
- this compound + Oxygen <=> 2-Hydroxychromene-2-carboxylate (R04117, EC 1.13.11.56)
- 1-Hydroxy-2-naphthoate + NADH + H+ + Oxygen <=> this compound + CO2 + NAD+ + H2O (R05632, EC 1.14.13.1, 1.14.13.135)
- 1,2-Dihydronaphthalene-1,2-diol + NADP+ <=> this compound + NADPH + H+ (R07015, EC 1.3.1.20)
- this compound <=> 1,2-Naphthoquinone (R07017)
- 2-Naphthol + NADPH + Oxygen + H+ <=> this compound + NADP+ + H2O (R07020)
- 1-Naphthalenesulfonic acid + Oxygen <=> this compound + Sulfite (R07698, EC 1.14.99.-)
- 2-Naphthalenesulfonic acid + Oxygen <=> this compound + Sulfite (R07699, EC 1.14.99.-)
- 1-Hydroxy-2-naphthoate + NADPH + H+ + Oxygen <=> this compound + NADP+ + H2O + CO2 (R09818, EC 1.14.13.135)

## Pathways
- Polycyclic aromatic hydrocarbon degradation (map00624)
- Naphthalene degradation (map00626)
- Metabolism of xenobiotics by cytochrome P450 (map00980)
- Metabolic pathways (map01100)
- Microbial metabolism in diverse environments (map01120)
- Degradation of aromatic compounds (map01220)
- Chemical carcinogenesis - DNA adducts (map05204)

## Modules
- Naphthalene degradation, naphthalene => salicylate (M00534)

This compound is Naphthalene-1,2-diol.
KEGG compound C03012
Also called: 1,2-Naphthalenediol; beta-Naphthohydroquinone; 1,2-Dihydroxynaphthalene

## Cross-references
- CAS: 574-00-5
- PubChem: 5919
- PDB-CCD: D1N[PDBj]
- NIKKAJI: J135.090K
